Pathway figure: GPX4 Alleviates Diabetes Mellitus-Induced Erectile Dysfunction by Inhibiting Ferroptosis
Paper: GPX4 Alleviates Diabetes Mellitus-Induced Erectile Dysfunction by Inhibiting Ferroptosis. Wenchao Xu, et al. Antioxidants (Basel). 2022 Oct;11(10):1896. PMC9598206, F7
Possible Homo sapiens genes, matched automatically to the figure's text: ACSL4, LPCAT3, GPX4
Possible Mus musculus genes, matched automatically to the figure's text: Acsl4, Lpcat3, Gpx4

Caption: Proposed mechanism of ferroptosis in DMED. More polyunsaturated fatty acids (PUFAs) are catalyzed into lipid peroxides with the help of the upregulated ACSL4-LPCAT3-LOX pathway in DMED. The cystine-glutamate anti-transporter (system Xc-) transports cystine into the cell, which participates in the synthesis of glutathione. Less glutathione reduces lipid peroxides under the catalysis of decreased GPX4 expression in DMED. The above molecular changes were alleviated after GPX4-LV injection. Subsequently, the level of ferroptosis is reactively improved. The end result of these processes is the amelioration of erectile function in DMED.
